BR levels of normal and uzu isogenic Akashinriki lines and the putative biosynthetic pathway
A Semidwarf Phenotype of Barley uzu Results from a Nucleotide Substitution in the Gene Encoding a Putative Brassinosteroid Receptor. Makiko Chono, et al. Plant Physiol. 2003 Nov;133(3):1209-1219. PMC281616, F4

BR levels of normal and uzu isogenic Akashinriki lines and the putative biosynthetic pathway. Levels of BRs (nanograms per gram fresh weight) of the normal line are shown in values above and those of the uzu line in values below.
